Reaction: NAD+ + 1-Dodecanol <-> NADH + H+ + Dodecanal (SABIO-RK)

Homo sapiens: alcohol dehydrogenase (EC 1.1.1.1), ADH5 (P11766). Source: Hydrophobic anion activation of human liver chi chi alcohol dehydrogenase (PMID 2043614).
  1-Dodecanol + NAD+ => NADH + H+ + Dodecanal; tissue liver; cofactor Zn2+; rate law Michaelis-Menten; pH 10, 25 °C; kcat/Km(1-Dodecanol) 5167 M^-1 s^-1, concentration(NAD+) 0.0025 M, kcat 0.3 s^-1, Km(1-Dodecanol) 5e-05 M
Oryctolagus cuniculus: alcohol dehydrogenase (EC 1.1.1.1).
  NAD+ + 1-Dodecanol => Dodecanal + NADH + H+; pH 9, 37 °C; concentration(NAD+) 0 to 0.0004 M, Km(NAD+) 0.00026 M, concentration(1-Dodecanol) 0 to 0.004 M, Km(1-Dodecanol) 3.33e-05 M
  NAD+ + 1-Dodecanol => H+ + NADH + Dodecanal; pH 8.5, 37 °C; Km(1-Dodecanol) 7.7e-06 M, concentration(NAD+) 0 to 0.0004 M, Km(NAD+) 8e-05 M, concentration(1-Dodecanol) 0 to 0.004 M